MNXR203666: reaction in the MetaNetX namespace

Reaction: CMP (MNXM1103302) + an N(4)-{alpha-Neu5Ac-(2->6)-beta-D-Gal-(1->4)-beta-D-GlcNAc-(1->2)-alpha-D-Man-(1->3)-[beta-D-Gal-(1->4)-beta-D-GlcNAc-(1->2)-alpha-D-Man-(1->6)]-beta-D-Man-(1->4)-beta-D-GlcNAc-(1->4)-beta-D-GlcNAc}-L-asparaginyl-[protein] (MNXM1563516) = CMP-N-acetyl-beta-neuraminate (MNXM1103953) + an N(4)-{beta-D-Gal-(1->4)-beta-D-GlcNAc-(1->2)-alpha-D-Man-(1->3)-[beta-D-Gal-(1->4)-beta-D-GlcNAc-(1->2)-alpha-D-Man-(1->6)]-beta-D-Man-(1->4)-beta-D-GlcNAc-(1->4)-beta-D-GlcNAc}-L-asparaginyl-[protein] (MNXM1563515)
Not balanced or not checked.
Compounds:
- CMP (MNXM1103302; chebi:60377), C9H12N3O8P, charge -2, SMILES NC1=NC(=O)N([C@@H]2O[C@H](COP(=O)([O-])[O-])[C@@H](O)[C@H]2O)C=C1
- an N(4)-{alpha-Neu5Ac-(2->6)-beta-D-Gal-(1->4)-beta-D-GlcNAc-(1->2)-alpha-D-Man-(1->3)-[beta-D-Gal-(1->4)-beta-D-GlcNAc-(1->2)-alpha-D-Man-(1->6)]-beta-D-Man-(1->4)-beta-D-GlcNAc-(1->4)-beta-D-GlcNAc}-L-asparaginyl-[protein] (MNXM1563516; rheaG:20024)
- CMP-N-acetyl-beta-neuraminate (MNXM1103953; chebi:57812), C20H29N4O16P, charge -2, SMILES CC(=O)N[C@H]1[C@H]([C@H](O)[C@H](O)CO)O[C@](OP(=O)([O-])OC[C@H]2O[C@@H](N3C=CC(N)=NC3=O)[C@H](O)[C@@H]2O)(C(=O)[O-])C[C@@H]1O
- an N(4)-{beta-D-Gal-(1->4)-beta-D-GlcNAc-(1->2)-alpha-D-Man-(1->3)-[beta-D-Gal-(1->4)-beta-D-GlcNAc-(1->2)-alpha-D-Man-(1->6)]-beta-D-Man-(1->4)-beta-D-GlcNAc-(1->4)-beta-D-GlcNAc}-L-asparaginyl-[protein] (MNXM1563515; rheaG:20022)

The same reaction in each source database:
- Rhea 82947: an N(4)-{beta-D-Gal-(1->4)-beta-D-GlcNAc-(1->2)-alpha-D-Man-(1->3)-[beta-D-Gal-(1->4)-beta-D-GlcNAc-(1->2)-alpha-D-Man-(1->6)]-beta-D-Man-(1->4)-beta-D-GlcNAc-(1->4)-beta-D-GlcNAc}-L-asparaginyl-[protein] + CMP-N-acetyl-beta-neuraminate = an N(4)-{alpha-Neu5Ac-(2->6)-beta-D-Gal-(1->4)-beta-D-GlcNAc-(1->2)-alpha-D-Man-(1->3)-[beta-D-Gal-(1->4)-beta-D-GlcNAc-(1->2)-alpha-D-Man-(1->6)]-beta-D-Man-(1->4)-beta-D-GlcNAc-(1->4)-beta-D-GlcNAc}-L-asparaginyl-[protein] + CMP + H(+)
